Type: synthetic organic

Targets:
- ribosomal protein S6 kinase A1 [RPS6KA1] (inhibitor, inhibition, family selective; pIC50 7.5; human; PMID 17040210)
- ribosomal protein S6 kinase A2 [RPS6KA2] (inhibitor, inhibition, family selective; pIC50 7.7; human; PMID 17040210)
- ribosomal protein S6 kinase A3 [RPS6KA3] (inhibitor, inhibition, family selective; pIC50 7.6; human; PMID 17040210)
- ribosomal protein S6 kinase A6 [RPS6KA6] (inhibitor, inhibition, family selective; pIC50 7.8; human; PMID 17040210)

Ligand: BI-D1870